Schematic models for JAK/STAT cell signaling pathway and the inhibitory actions for JAK/STAT target anticancer drugs
Signal Transducers and Activators of Transcription (STAT) Regulatory Networks in Marine Organisms: From Physiological Observations towards Marine Drug Discovery. Jin-Young Lee, et al. Mar Drugs. 2015 Aug;13(8):4967-4984. PMC4557010, F7

Text mining of the figure suggests these Homo sapiens genes: LIF, EGF, SRC, MTOR, TF
